Equation: D-allo-threonine = acetaldehyde + glycine
Left side:
- D-allo-threonine [D-allothreonine zwitterion]: CHEBI:58645; formula C4H9NO3, charge 0; SMILES C[C@@H](O)[C@@H]([NH3+])C(=O)[O-]
Right side:
- acetaldehyde: CHEBI:15343; formula C2H4O, charge 0; SMILES CC=O
- glycine [glycine zwitterion]: CHEBI:57305; formula C2H5NO2, charge 0; SMILES [NH3+]CC(=O)[O-]
Reaction SMILES (left to right): C[C@@H](O)[C@@H]([NH3+])C(=O)[O-]>>[H]C(C)=O.[NH3+]CC(=O)[O-]
Status: approved, chemically balanced.

Enzymes curated in Swiss-Prot (1 proteins, 1 organisms):
- Arthrobacter sp: (O82872; experimental; PMID:9346293, PMID:9642221)

Literature: PMID:9346293, PMID:12686135, PMID:10952004, PMID:10390816, PMID:9642221

Enzyme classification: EC 4.1.2.42, D-threonine aldolase
Gene Ontology function: GO:0043876 D-threonine aldolase activity
Cross-references: KEGG R08196; MetaCyc RXN-9702
Rhea entry RHEA:20073.
